Candidate Homo sapiens genes, from OCR of the figure and alias matching: HFE, HJV, TFR2

Caption: Proposed model illustrating the relationship between HJV and HFE in regulating hepcidin expression in response to an acute increase in serum iron levels. Elevated serum iron triggers the phosphorylation of Smad1/5/8, which then binds to Smad4. The P-Smad1/5/8-Smad4 complex then translocates to the nucleus, where it drives the expression of hepcidin (via the Hamp1 gene). HFE and TFR2 can sense an increase serum iron and transduce a signal that, ultimately, leads to the phosphorylation of Smad1/5/8. Our results suggest that HJV predominantly controls the phosphorylation of Smad1/5/8, and HFE activity is dependent on HJV. In our mouse models of hereditary hemochromatosis (i.e., the Hfe−/−, Hjv−/−, and Hjv−/−Hfe−/− mice), HFE deletion partially reduces P-Smad1/5/8 levels and hepcidin expression on stimulation with holotransferrin; in contrast, deleting HJV blocks this pathway completely. Moreover, crosstalk between the Erk/MAPK and Bmp/Smad pathways was previously believed to be necessary for holotransferrin-induced hepcidin expression (dashed arrows).
Paper: HJV and HFE Play Distinct Roles in Regulating Hepcidin. Qian Wu, et al. Antioxid Redox Signal. 2015 May 20;22(15):1325-1336. PMC4410569, FIG. 7.
Pathway figure: HJV and HFE Play Distinct Roles in Regulating Hepcidin
